Regulator: GUCY1A3-B3
Type: complex
Organism: Homo sapiens
Identifier: SIGNOR-C140
Members: GUCY1A1, GUCY1B1

Targets:
1. GUCY1A3-B3 (complex) up-regulates the quantity of 3',5'-cyclic GMP (small molecule) by chemical modification. PMID 10977868